1,4-dihydropyridine
Simiiformes sp., Comparative Toxicogenomics Database, MeSH C038806

Effects on cell and tissue processes:
- 1,4-dihydropyridine analog results in increased vasodilation, in Brain, Blood Vessels (PMID 33121)
